Lipoprotein biosynthesis (signal peptide cleavage) in Brevibacillus brevis (strain 47 / JCM 6285 / NBRC 100599)

Class: Protein modification

Member: Lipoprotein signal peptidase, gene lspA (BBR47_37810), UniProt C0ZG49, EC 3.4.23.36
  Release of signal peptides from bacterial membrane prolipoproteins. Hydrolyzes -Xaa-Yaa-Zaa-|-(S,diacylglyceryl)Cys-, in which Xaa is hydrophobic (preferably Leu), and Yaa (Ala or Ser) and Zaa (Gly or Ala) have small, neutral side chains.
  Location: Cell membrane; Multi-pass membrane protein
  Evidence for the pathway: by sequence model
